Pathway figure: Kinome Screen Identifies PFKFB3 and Glucose Metabolism as Important Regulators of the Insulin/Insulin-like Growth Factor (IGF)-1 Signaling Pathway
Paper: Kinome Screen Identifies PFKFB3 and Glucose Metabolism as Important Regulators of the Insulin/Insulin-like Growth Factor (IGF)-1 Signaling Pathway. Sophie Trefely, et al. J Biol Chem. 2015 Oct 23;290(43):25834-25846. PMC4646237, F9
Possible Homo sapiens genes, matched automatically to the figure's text: IGF1, IRS1, PFKFB3, F2
Possible Mus musculus genes, matched automatically to the figure's text: mct1, Irs1, Pfkfb3, F2

Caption: Model. The insulin/IGF-1 signaling pathway (purple) results in translocation of GLUT4 vesicles to the PM, facilitating increased glucose uptake. Glucose can either be converted to lactate (aerobic glycolysis, green) or undergo oxidative phosphorylation in the mitochondria (red). PFKFB3 generates Fru-2,6-BP (F2,6BP), a potent activator of PFK-1 and thus glycolysis. The insulin/IGF-1 signaling pathway positively regulates glucose uptake and glucose metabolism (purple arrow) and our data show that partitioning of glucose toward aerobic glycolysis potentiates insulin signaling (green arrow), whereas we predict that this effect will either not be seen or even inhibited when glucose undergoes mitochondrial oxidative phosphorylation. Drugs/inhibitors used in the study and their targets are indicated. G6P, glucose 6-phosphate; F6P, fructose 6-phosphate; F1,6BP, fructose 1,6-bisphosphate.
